Reaction class: C1x-C2x:*-*:C1x+C2x-C1x+C2x; C2y-C1y:*-*:C2x+C2x+C5a-C2x+C2x+C5a
KEGG reaction class RC01997 (atom-type changes at the reaction centre, the different atoms and the matched atoms)

[Substrate-product pairs]
  Cyclohexa-1,5-diene-1-carbonyl-CoA / Cyclohexa-2,5-diene-1-carbonyl-CoA

[Reactions]
  Cyclohexa-1,5-diene-1-carbonyl-CoA <=> Cyclohexa-2,5-diene-1-carbonyl-CoA (R05609)

[Pathways]
  Benzoate degradation (rn00362)
  Microbial metabolism in diverse environments (rn01120)
